tetradecanoyl-AMP + holo-[ACP] = tetradecanoyl-[ACP] + AMP + H(+)
Rhea reaction RHEA:64892

Participants:
- tetradecanoyl-AMP [tetradecanoyl-AMP(1−)]: CHEBI:83626; formula C24H39N5O8P, charge -1; SMILES CCCCCCCCCCCCCC(=O)OP(=O)([O-])OC[C@H]1O[C@@H](n2cnc3c(N)ncnc32)[C@H](O)[C@@H]1O
- holo-[ACP]: GENERIC:9685; reactive part O-(pantetheine-4'-phosphoryl)-L-serine residue (CHEBI:64479)
- tetradecanoyl-[ACP]: GENERIC:9648; reactive part O-(S-tetradecanoylpantetheine-4'-phosphoryl)-L-serine residue (CHEBI:78477)
- AMP [adenosine 5'-monophosphate(2−)]: CHEBI:456215; formula C10H12N5O7P, charge -2; SMILES Nc1ncnc2c1ncn2[C@@H]1O[C@H](COP(=O)([O-])[O-])[C@@H](O)[C@H]1O
- H(+) [hydron]: CHEBI:15378; formula H, charge 1; SMILES [H+]
Reaction SMILES (left to right): CCCCCCCCCCCCCC(=O)OP(=O)([O-])OC[C@H]1O[C@@H](N2C=NC3=C2N=CN=C3N)[C@H](O)[C@@H]1O.*N[C@@H](COP(=O)([O-])OCC(C)(C)[C@@H](O)C(=O)NCCC(=O)NCCS)C(*)=O>>*N[C@@H](COP(=O)([O-])OCC(C)(C)[C@@H](O)C(=O)NCCC(=O)NCCSC(=O)CCCCCCCCCCCCC)C(*)=O.NC1=NC=NC2=C1N=CN2[C@@H]1O[C@H](COP(=O)([O-])[O-])[C@@H](O)[C@H]1O.[H+]
Status: approved, chemically balanced.
Specific form of: a long-chain fatty acyl-AMP + holo-[ACP] = a long-chain fatty acyl-[ACP] + AMP + H(+) (RHEA:63632)

Enzymes curated in Swiss-Prot (1 proteins, 1 organisms):
- Mycobacterium tuberculosis (strain ATCC 25618 / H37Rv): fadD10, Medium/long-chain-fatty-acid--[acyl-carrier-protein] ligase FadD10 (P9WQ55; physiological direction left-to-right; curator inference; PMID:23625916)

Literature: PMID:23625916
